# PBK
Type: protein
Organism: Homo sapiens
Identifier: Q96KB5
Protein name: Lymphokine-activated killer T-cell-originated protein kinase

Targets:
PBK up-regulates GPSM2 by phosphorylation at Thr457. PMID 20589935
PBK up-regulates the activity of HDAC1 by phosphorylation. PMID 29896413
PBK up-regulates the activity of HDAC2 by phosphorylation. PMID 29896413
PBK up-regulates the activity of JUN by phosphorylation at Ser63, Ser73. PMID 26745678
PBK up-regulates the activity of MAPK1 by phosphorylation. PMID 17631144
PBK up-regulates the activity of MAPK8 by phosphorylation. PMID 17545598
PBK up-regulates PRDX1 by phosphorylation at Ser32. PMID 20647304
PBK up-regulates the activity of TP53RK by phosphorylation at Ser250. PMID 28412249
PBK down-regulates the activity of PTEN by phosphorylation at Ser380. PMID 24012691
PBK down-regulates the activity of ULK1 by phosphorylation at Ser495, Ser469, Ser533. PMID 31378785
PBK acts, with unknown effect, on H3C1 by phosphorylation at Ser11. PMID 16982762
PBK acts, with unknown effect, on Histone H3 (protein family) by phosphorylation. PMID 16982762